SHARP-CtBP1-CtIP-RBP-Jkappa corepressor complex

Organism: Homo sapiens

Subunits
C-terminal-binding protein 1 (CTBP1, UniProt Q13363), EC 1.1.1.-. Involved in controlling the equilibrium between tubular and stacked structures in the Golgi complex. Functions in brown adipose tissue (BAT) differentiation. Corepressor targeting diverse transcription regulators such as GLIS2. Has dehydrogenase activity
DNA endonuclease RBBP8 (RBBP8, UniProt Q99708), EC 3.1.-.-. Endonuclease that cooperates with the MRE11-RAD50-NBN (MRN) complex in processing meiotic and mitotic double-strand breaks (DSBs) by ensuring both resection and intrachromosomal association of the broken ends. Functions downstream of the MRN complex and ATM, promotes ATR activation and its recruitment to DSBs in the S/G2 phase facilitating the generation of ssDNA. Component of the BRCA1-RBBP8 complex that regulates CHEK1 activation and controls cell cycle G2/M checkpoints on DNA damage. Promotes microhomology-mediated alternative end joining (A-NHEJ) during class-switch recombination and plays an essential role in chromosomal translocations.
Recombining binding protein suppressor of hairless (RBPJ, UniProt Q06330). Transcriptional regulator that plays a central role in Notch signaling, a signaling pathway involved in cell-cell communication that regulates a broad spectrum of cell-fate determinations. Acts as a transcriptional repressor when it is not associated with Notch proteins. When associated with some NICD product of Notch proteins (Notch intracellular domain), it acts as a transcriptional activator that activates transcription of Notch target genes. Probably represses or activates transcription via the recruitment of chromatin remodeling complexes containing histone deacetylase or histone acetylase proteins, respectively. Specifically binds to the immunoglobulin kappa-type J segment recombination signal sequence. Binds specifically to methylated DNA.
Msx2-interacting protein (SPEN, UniProt Q96T58). May serve as a nuclear matrix platform that organizes and integrates transcriptional responses. In osteoblasts, supports transcription activation: synergizes with RUNX2 to enhance FGFR2-mediated activation of the osteocalcin FGF-responsive element (OCFRE) (By similarity). Has also been shown to be an essential corepressor protein, which probably regulates different key pathways such as the Notch pathway. Negative regulator of the Notch pathway via its interaction with RBPSUH, which prevents the association between NOTCH1 and RBPSUH, and therefore suppresses the transactivation activity of Notch signaling. Blocks the differentiation of precursor B-cells into marginal zone B-cells. Probably represses transcription via the recruitment of large complexes containing histone deacetylase proteins. May bind both to DNA and RNA.